CRP
Organism: Homo sapiens
Identifier: P02741
Protein name: C-reactive protein

Regulation collected from pathway and interaction resources:
- CFH (Complement factor H) inhibits CRP [HINT, HPRD, InnateDB, IntAct, SIGNOR; PMID 10490997, 17293598, 17339482, 18786923, 19084272, 19680263, 19850925, 20042240, 28533443, 29374201, 17399790, 21930971, 26961257]
- IL6 (Interleukin-6) activates CRP [InnateDB, Wang; PMID 14656210]
- LEP (Leptin) activates CRP [HPRD, NetPath, Wang; PMID 16582918]
- Signalling regulators without a cited paper, each activates CRP: F3, STAT3 [Wang]
- Signalling regulators without a cited paper, each inhibits CRP: MAPK3, SERPINF1 [Wang]
- CEBPB (CCAAT/enhancer-binding protein beta) induces transcription of CRP [DoRothEA-A, ExTRI, HTRI, HTRIdb, NTNU.Curated, TRRUST, DoRothEA confidence A; PMID 10880233, 11035101, 11160296, 12393563, 12667216, 14522018, 16116232, 17335903, 17513780, 18684932, 22750226, 23361365, 23955082]
- STAT3 (Signal transducer and activator of transcription 3) induces transcription of CRP [DoRothEA-A, ExTRI, HTRI, HTRIdb, NTNU.Curated, TRRUST, DoRothEA confidence A; PMID 10880233, 12667216, 16116232, 18292576, 18684932, 20978825, 23361365, 8621622, 9566874]
- NFKB1 (Nuclear factor NF-kappa-B p105 subunit) induces transcription of CRP [DoRothEA-A, ExTRI, HTRI, HTRIdb, TRRUST, DoRothEA confidence A; PMID 11035101, 11160296, 12393563, 12667216, 16116232, 17513780, 17704137, 18684932]
- NFKB1 complex induces transcription of CRP [DoRothEA-A, ExTRI, HTRI, NTNU.Curated, TRRUST; PMID 12393563, 12667216, 16116232, 17513780, 17704137, 18684932]
- NFKB1+NFKB2 complex induces transcription of CRP [DoRothEA-A, ExTRI, HTRI, NTNU.Curated, TRRUST; PMID 12393563, 12667216, 16116232, 17513780, 17704137, 18684932]
- NFKB1+REL complex induces transcription of CRP [DoRothEA-A, ExTRI, HTRI, NTNU.Curated, TRRUST; PMID 12393563, 12667216, 16116232, 17513780, 17704137, 18684932]
- NFKB1+RELA complex induces transcription of CRP [DoRothEA-A, ExTRI, HTRI, NTNU.Curated, TRRUST; PMID 12393563, 12667216, 16116232, 17513780, 17704137, 18684932]
- NFKB1+RELB complex induces transcription of CRP [DoRothEA-A, ExTRI, HTRI, NTNU.Curated, TRRUST; PMID 12393563, 12667216, 16116232, 17513780, 17704137, 18684932]
- NFKB2 complex induces transcription of CRP [DoRothEA-A, ExTRI, HTRI, NTNU.Curated, TRRUST; PMID 12393563, 12667216, 16116232, 17513780, 17704137, 18684932]
- NFKB2+REL complex induces transcription of CRP [DoRothEA-A, ExTRI, HTRI, NTNU.Curated, TRRUST; PMID 12393563, 12667216, 16116232, 17513780, 17704137, 18684932]
- NFKB2+RELA complex induces transcription of CRP [DoRothEA-A, ExTRI, HTRI, NTNU.Curated, TRRUST; PMID 12393563, 12667216, 16116232, 17513780, 17704137, 18684932]
- NFKB2+RELB complex induces transcription of CRP [DoRothEA-A, ExTRI, HTRI, NTNU.Curated, TRRUST; PMID 12393563, 12667216, 16116232, 17513780, 17704137, 18684932]
- REL complex induces transcription of CRP [DoRothEA-A, ExTRI, HTRI, NTNU.Curated, TRRUST; PMID 12393563, 12667216, 16116232, 17513780, 17704137, 18684932]
- RELA complex induces transcription of CRP [DoRothEA-A, ExTRI, HTRI, NTNU.Curated, TRRUST; PMID 12393563, 12667216, 16116232, 17513780, 17704137, 18684932]
- RELA+RELB complex induces transcription of CRP [DoRothEA-A, ExTRI, HTRI, NTNU.Curated, TRRUST; PMID 12393563, 12667216, 16116232, 17513780, 17704137, 18684932]
- RELB complex induces transcription of CRP [DoRothEA-A, ExTRI, HTRI, NTNU.Curated, TRRUST; PMID 12393563, 12667216, 16116232, 17513780, 17704137, 18684932]
- REL+RELA complex induces transcription of CRP [DoRothEA-A, ExTRI, HTRI, NTNU.Curated, TRRUST; PMID 12393563, 12667216, 16116232, 17513780, 17704137, 18684932]
- REL+RELB complex induces transcription of CRP [DoRothEA-A, ExTRI, HTRI, NTNU.Curated, TRRUST; PMID 12393563, 12667216, 16116232, 17513780, 17704137, 18684932]
- REL (Proto-oncogene c-Rel) induces transcription of CRP [DoRothEA-A, ExTRI, HTRI, HTRIdb, TRRUST, DoRothEA confidence A; PMID 11160296, 12667216, 14522018, 17335903, 18684932]
- HNF1A (Hepatocyte nuclear factor 1-alpha) induces transcription of CRP [DoRothEA-A, ExTRI, HTRI, HTRIdb, NTNU.Curated, TRRUST, DoRothEA confidence A; PMID 18292576, 19280766, 21176092, 8703909]
- RELA (Transcription factor p65) induces transcription of CRP [ExTRI, NTNU.Curated, TRRUST, DoRothEA confidence D; PMID 12667216, 16116232, 17513780, 17704137]
- FOS (Protein c-Fos) induces transcription of CRP [ExTRI, GEREDB, TRRUST, DoRothEA confidence D; PMID 18292576, 23955082]
- POU2F1 (POU domain, class 2, transcription factor 1) represses transcription of CRP [ExTRI, NTNU.Curated; PMID 16116232, 22750226]
- FOSB+JUN complex induces transcription of CRP [ExTRI, GEREDB, TRRUST; PMID 18292576]
- FOSB+JUNB complex induces transcription of CRP [ExTRI, GEREDB, TRRUST; PMID 18292576]
- FOSB+JUND complex induces transcription of CRP [ExTRI, GEREDB, TRRUST; PMID 18292576]
- FOSL1+JUN complex induces transcription of CRP [ExTRI, GEREDB, TRRUST; PMID 18292576]
- FOSL1+JUNB complex induces transcription of CRP [ExTRI, GEREDB, TRRUST; PMID 18292576]
- FOSL1+JUND complex induces transcription of CRP [ExTRI, GEREDB, TRRUST; PMID 18292576]
- FOSL2+JUN complex induces transcription of CRP [ExTRI, GEREDB, TRRUST; PMID 18292576]
- FOSL2+JUNB complex induces transcription of CRP [ExTRI, GEREDB, TRRUST; PMID 18292576]
- FOSL2+JUND complex induces transcription of CRP [ExTRI, GEREDB, TRRUST; PMID 18292576]
- FOS+JUN complex induces transcription of CRP [ExTRI, GEREDB, TRRUST; PMID 18292576]
- FOS+JUNB complex induces transcription of CRP [ExTRI, GEREDB, TRRUST; PMID 18292576]
- FOS+JUND complex induces transcription of CRP [ExTRI, GEREDB, TRRUST; PMID 18292576]
- JUN complex induces transcription of CRP [ExTRI, GEREDB, TRRUST; PMID 18292576]
- JUNB complex induces transcription of CRP [ExTRI, GEREDB, TRRUST; PMID 18292576]
- JUNB+JUND complex induces transcription of CRP [ExTRI, GEREDB, TRRUST; PMID 18292576]
- JUND complex induces transcription of CRP [ExTRI, GEREDB, TRRUST; PMID 18292576]
- JUN+JUNB complex induces transcription of CRP [ExTRI, GEREDB, TRRUST; PMID 18292576]
- JUN+JUND complex induces transcription of CRP [ExTRI, GEREDB, TRRUST; PMID 18292576]
- NR3C1 (Glucocorticoid receptor) induces transcription of CRP [ExTRI, NTNU.Curated; PMID 19624831]
- PPARA (Peroxisome proliferator-activated receptor alpha) represses transcription of CRP [ExTRI, GEREDB, NTNU.Curated; PMID 12393563]
- TBP (TATA-box-binding protein) induces transcription of CRP [ExTRI, TRRUST, DoRothEA confidence D; PMID 18684932]
- Binding partners, no direction known: CFHR3 [HINT, IntAct; PMID 20042240, 28533443]; CFHR4 [InnateDB, IntAct, LMPID; PMID 19084272, 20042240, 28533443]; CRP [DIP, HINT, HPRD, IntAct, NetPath; PMID 16642000, 10368284, 12037301, 18786923, 19084272, 19680263, 19850925, 21360619, 25552313, 34975846, 36468184, 8599761, 265538, 16582918]; FCN2 [InnateDB, SPIKE; PMID 19180241, 17581635]

Intercellular roles and location: extracellular, intracellular, secreted, secreted receptor
NetPath pathways: Leptin